Insights into the Regulation of Rice Seed Storability by Seed Tissue-Specific Transcriptomic and Metabolic Profiling
Insights into the Regulation of Rice Seed Storability by Seed Tissue-Specific Transcriptomic and Metabolic Profiling. Fangzhou Liu, et al. Plants (Basel). 2022 Jun;11(12):1570. PMC9231264, F11

Differential expressed genes and differential accumulated metabolites mapped on phenylpropanoid biosynthesis pathway of embryo (A), endosperm (B), and aleurone layer (C).
